Automatic matches of the figure's words to Homo sapiens gene names (unchecked): TLR4, CCL2, CCR2, PPARG, ADIPOR1, ADIPOR2, APPL1, PPARA

Caption: Molecular pathway of miRNAs as therapeutic targets for obesity. MicroRNAs can affect obesity-related signaling pathways by regulating the activation of transcription factors and cellular proteins.
Paper: MicroRNAs as Mediators of Adipose Thermogenesis and Potential Therapeutic Targets for Obesity. Lunkun Ma, et al. Biology (Basel). 2022 Nov;11(11):1657. PMC9687157, F2
Pathway figure: MicroRNAs as Mediators of Adipose Thermogenesis and Potential Therapeutic Targets for Obesity
